# PurR regulon

Organism: Vibrio splendidus LGP32
Source: RegPrecise 3
Regulator type: Transcription factor
Regulation mode: repressor
Size: 20 genes in 16 operons
Method: comparative genomics reconstruction; positions are relative to the first gene's start codon

Regulated operons:
- guaA. Site: ACGAAAACGTTTGCTT at -90 (score 6.1). Genes: guaA (VS_0629): GMP synthase (EC 6.3.5.2).
- purC. Site: TAGCAATCGTTTGCTT at -116 (score 5.4). Genes: purC (VS_1205): Phosphoribosylaminoimidazole-succinocarboxamide synthase (EC 6.3.2.6).
- purE-purK. Site: ACGCAAACGTTTTCCT at -88 (score 5.7). Genes: purE (VS_3120): Phosphoribosylaminoimidazole carboxylase catalytic subunit (EC 4.1.1.21); purK (VS_3121): Phosphoribosylaminoimidazole carboxylase ATPase subunit (EC 4.1.1.21).
- purM-purN. Site: GCGCAAACGTTTGCTC at -81 (score 5.6). Genes: purM (VS_2318): Phosphoribosylformylglycinamidine cyclo-ligase (EC 6.3.3.1); purN (VS_2319): Phosphoribosylglycinamide formyltransferase (EC 2.1.2.2).
- purB. Site: ACGCAAACGATTGCGC at -90 (score 5.2). Genes: purB (VS_2034): Adenylosuccinate lyase (EC 4.3.2.2).
- fhs. Site: ACGCAAACGTTTACGT at -48 (score 5.6). Genes: fhs (VS_II0809): Formate--tetrahydrofolate ligase (EC 6.3.4.3).
- gsk. Site: TAGCAAACGTTTGCTA at -92 (score 5.4). Genes: gsk (VS_2030): Inosine-guanosine kinase (EC 2.7.1.73).
- purH-purD. Site: TGCCAAACGATTGCGC at -237 (score 4.2). Genes: purH (VS_2951): IMP cyclohydrolase (EC 3.5.4.10) / Phosphoribosylaminoimidazolecarboxamide formyltransferase (EC 2.1.2.3); purD (VS_2952): Phosphoribosylamine--glycine ligase (EC 6.3.4.13).
- ushA. Site: AAGTAAACGATTGCCT at -203 (score 5.1). Genes: ushA (VS_0757): UDP-sugar hydrolase (EC 3.6.1.45); 5'-nucleotidase (EC 3.1.3.5).
- purL. Site: ACGCAAACGGTTGCTT at -192 (score 5.9). Genes: purL (VS_0664): Phosphoribosylformylglycinamidine synthase, synthetase subunit (EC 6.3.5.3) / Phosphoribosylformylglycinamidine synthase, glutamine amidotransferase subunit (EC 6.3.5.3).
- purT. Site: GCGCAAACGTTTGCTT at -83 (score 5.9). Genes: purT (VS_1717): Phosphoribosylglycinamide formyltransferase 2 (EC 2.1.2.-).
- pyrD. Site: ACGATAACGTTTGCTT at -145 (score 5.4). Genes: pyrD (VS_1422): Dihydroorotate dehydrogenase (EC 1.3.3.1).
- upp. Site: GAGCAAACGTTTGCGC at -89 (score 5.5). Genes: upp (VS_2317): Uracil phosphoribosyltransferase (EC 2.4.2.9).
- folD. Site: AAGCAAACGTTTGCTT at -96 (score 6.2). Genes: folD (VS_0889): Methylenetetrahydrofolate dehydrogenase (NADP+) (EC 1.5.1.5) / Methenyltetrahydrofolate cyclohydrolase (EC 3.5.4.9).
- cvpA-purF. Site: AAGAAAACGTTTGCGT at -63 (score 6). Genes: cvpA (VS_0907): Colicin V production protein; purF (VS_0908): Amidophosphoribosyltransferase (EC 2.4.2.14).
- glyA. Site: ACGGAAACGTTTGCTT at -73 (score 5.8). Genes: glyA (VS_2373): Serine hydroxymethyltransferase (EC 2.1.2.1).

Biological process: Purine metabolism
Effector: Hypoxanthine; Guanine
Regulator family: LacI
Regulator locus tag: VS_1088
Regulog: PurR - Vibrionales
